Reaction catalysed:
- 2 Fe(III)-[cytochrome cL] + methanol = 2 Fe(II)-[cytochrome cL] + formaldehyde + 2 H(+)
Rhea reactions: 2 Fe(III)-[cytochrome cL] + methanol = 2 Fe(II)-[cytochrome cL] + formaldehyde + 2 H(+) (RHEA:51008)
Cofactors recorded on its proteins: La(3+) (3), pyrroloquinoline quinone (3), Nd(3+) (2), Ce(3+) (1), Pr(3+) (1), Eu(3+) (1)
Pathways recorded on its proteins:
- One-carbon metabolism; methanol degradation (2)

Swiss-Prot proteins (3 in 3 organisms):
- Methylacidiphilum fumariolicum (strain SolV): xoxF (I0JWN7)
- Methylorubrum extorquens (strain ATCC 14718 / DSM 1338 / JCM 2805 / NCIMB 9133 / AM1) (Methylobacterium extorquens): xoxF1 (C5B120)
- Methylotuvimicrobium buryatense (Methylomicrobium buryatense): xoxF (A0A3F2YLY8)

This is EC 1.1.2.10, lanthanide-dependent methanol dehydrogenase.
Other names: Ce(3+)-induced methanol dehydrogenase; cerium dependent MDH; La(3+)-dependent MDH
Class: Oxidoreductases (EC 1.-.-.-) > Acting on the CH-OH group of donors (EC 1.1.-.-) > With a cytochrome as acceptor (EC 1.1.2.-)
Comments:
- Isolated from the bacterium Methylacidiphilum fumariolicum and many Methylobacterium species.
- Requires La(3+), Ce(3+), Pr(3+) or Nd(3+).
- The higher lanthanides show decreasing activity with Sm(3+), Eu(3+) and Gd(3+).
- The lanthanide is coordinated by the enzyme and pyrroloquinoline quinone.
- Shows little activity with Ca(2+), the required cofactor of EC 1.1.2.7.
